Reaction: alpha,beta-Dihydroxyethyl-TPP + formaldehyde = 3 H(+) + thiamine diphosphate + dihydroxyacetone
Mass and charge balanced.
Compounds:
- alpha,beta-Dihydroxyethyl-TPP (MNXM1108350; keggC:C13378), C14H23N4O9P2S, charge 1, SMILES CC1=NC(N)=C(C[N+]2=C(C(O)CO)SC(CCOP(=O)(O)OP(=O)(O)O)=C2C)C=N1
- formaldehyde (MNXM1364673; chebi:16842), CH2O, charge 0, SMILES [H]C([H])=O
- H(+) (MNXM1; mnx:PROTON), H, charge 1, SMILES [H+]
- thiamine diphosphate (MNXM256; chebi:58937), C12H16N4O7P2S, charge -2, SMILES CC1=NC(N)=C(C[N+]2=CSC(CCOP(=O)([O-])OP(=O)([O-])[O-])=C2C)C=N1
- dihydroxyacetone (MNXM460; chebi:16016), C3H6O3, charge 0, SMILES O=C(CO)CO

The same reaction in each source database:
- KEGG: alpha,beta-Dihydroxyethyl-TPP + Formaldehyde <=> Thiamin diphosphate + Glycerone
- ModelSEED: Formaldehyde + 2-(1,2-Dihydroxyethyl)-TPP = TPP + Glycerone

Names: alpha,beta-dihydroxyethyl-TPP:formaldehyde glycolaldehydetransferase; alpha,beta-Dihydroxyethyl-TPP:formaldehyde glycolaldehydetransferase; R06862; formaldehyde transketolase
EC numbers: 2.2.1.3 (formaldehyde transketolase)
Source identifiers: KEGG R06862, ModelSEED rxn04677
MetaNetX MNXR110599
